# Kohlschutter Tonz syndrome
Organism: Homo sapiens
Source: DisGeNet, disease

Members (2):
1. ROGDI, SLC13A5